Influenza A virus A/Michigan/45/2015 X-275 (H1N1) antigen (formaldehyde inactivated) Drug Metabolism (SMP0129476)

Organism: Homo sapiens
Category: Metabolite Pathway / Metabolic

Compounds and other labels in the diagram
Amino acids; Antigen; Protein